(L-glutamyl)(n+1)-gamma-L-glutamyl-L-glutamyl-[protein] (cpd43460) in ModelSEED biochemistry

Formed in:
- ATP + L-Glutamate + (L-glutamyl)(n)-gamma-L-glutamyl-L-glutamyl-[protein] <=> ADP + Phosphate + H+ + (L-glutamyl)(n+1)-gamma-L-glutamyl-L-glutamyl-[protein] (rxn54808)
Consumed in:
- H2O + (L-glutamyl)(n+1)-gamma-L-glutamyl-L-glutamyl-[protein] <=> L-Glutamate + (L-glutamyl)(n)-gamma-L-glutamyl-L-glutamyl-[protein] (rxn54777)